RFA3 (SGD:S000003709)
Organism: Saccharomyces cerevisiae S288C
Type: Gene Ontology causal activity model

Annotated activities:
- RFA3 has double-stranded DNA binding [direct assay: PMID 7761422]
- RFA3 acts in telomere maintenance via telomerase [physical interaction: PMID 2554144]
- RFA3 acts in double-strand break repair via homologous recombination [genetic interaction: PMID 9679065]
- RFA3 acts in heteroduplex formation [direct assay: PMID 12226081]
- RFA3 acts in reciprocal meiotic recombination [physical interaction: PMID 2554144]
- RFA3 acts in DNA replication [direct assay, mutant phenotype: PMID 2554144, PMID 9093844]
- RFA3 acts in DNA repair [mutant phenotype: PMID 9093844]
- RFA3 acts in establishment of protein localization [physical interaction: PMID 2554144]
- RFA3 acts in telomere maintenance via telomere lengthening [mutant phenotype: PMID 22354040]
- RFA3 acts in telomere maintenance via recombination [physical interaction: PMID 2554144]
- RFA3 acts in protein ubiquitination [physical interaction: PMID 18342608]
- RFA3 acts in nucleotide-excision repair [direct assay: PMID 8910442]
- RFA3 acts in DNA topological change [direct assay: PMID 22885009]
- RFA3 acts in mitotic recombination [physical interaction: PMID 2554144]
- RFA3 has sequence-specific DNA binding [direct assay: PMID 7761422]
Other statements:
- RFA3 (located in chromosome, telomeric region) [mutant phenotype: PMID 14702040]
- RFA3 (located in condensed nuclear chromosome) [direct assay: PMID 9679065]
- RFA3 (part of DNA replication factor A complex) [direct assay: PMID 2554144]